# chordin
KEGG ortholog K04657
Symbol: CHRD

[Pathways]
* TGF-beta signaling pathway (map04350)

[Genes in model organisms]
* Homo sapiens (human): CHRD
* Mus musculus (house mouse): Chrd
* Drosophila melanogaster (fruit fly): sog
* Rattus norvegicus (rat): Chrd
* Danio rerio (zebrafish): chrd

[References]
* Sasai Y et al. Xenopus chordin: a novel dorsalizing factor activated by organizer-specific homeobox genes. Cell 79:779-90 (1994) PMID:8001117
